MNXR152194: Murein D,D-carboxypeptidase (murein5px4px4p) (periplasm)

Reaction: D-alanine (MNXM1105731) + Three disacharide linked murein units (tetrapeptide crosslinked tetrapeptide (A2pm->D-ala) & tetrapeptide corsslinked tetrapeptide (A2pm->D-ala)) (middle of chain) (MNXM1107894) + 6 H(+) (MNXM1) = three disacharide linked murein units (pentapeptide crosslinked tetrapeptide (A2pm->D-ala) tetrapeptide corsslinked tetrapeptide (A2pm->D-ala)) (middle of chain) (MNXM87121) + H2O (WATER)
Mass and charge balanced.
Compounds:
- D-alanine (MNXM1105731; chebi:57416), C3H7NO2, charge 0, SMILES C[C@@H]([NH3+])C(=O)[O-]
- Three disacharide linked murein units (tetrapeptide crosslinked tetrapeptide (A2pm->D-ala) & tetrapeptide corsslinked tetrapeptide (A2pm->D-ala)) (middle of chain) (MNXM1107894; biggM:murein4px4px4p), C111H167N21O58, charge -6, SMILES CC(=O)NC1=COC(CO)C2OC3OC(CO)C(OC4OC(CO)C5OC6OC(CO)C(OC7OC(CO)C(OC8OC(CO)C(O)C(O)C8NC(C)=O)C(OC(C)C(=O)NC(C)C(=O)NC(CCC(=O)[O-])C(=O)NC(CCCC([NH3+])C(=O)[O-])C(=O)NC(C)C(=O)NC(C(=O)[O-])CCCC(NC(=O)C(CCC(=O)[O-])NC(=O)C(C)NC(=O)C(C)OC5C4NC(C)=O)C(=O)NC(C)C(=O)NC(C(=O)[O-])CCCC(C(=O)NC(C)C(=O)[O-])NC(=O)C(CCC(=O)[O-])NC(=O)C(C)NC(=O)C(C)OC12)C7NC(C)=O)C(O)C6NC(C)=O)C(O)C3NC(C)=O
- H(+) (MNXM1; mnx:PROTON), H, charge 1, SMILES [H+]
- three disacharide linked murein units (pentapeptide crosslinked tetrapeptide (A2pm->D-ala) tetrapeptide corsslinked tetrapeptide (A2pm->D-ala)) (middle of chain) (MNXM87121; metacycM:CPD0-2296), C114H178N22O59, charge 0, SMILES CC(=O)NC1=COC(CO)C2OC3OC(CO)C(OC4OC(CO)C5OC6OC(CO)C(OC7OC(CO)C(OC8OC(CO)C(O)C(O)C8NC(C)=O)C(OC(C)C(=O)NC(C)C(=O)NC(CCC(=O)O)C(=O)NC(CCCC(N)C(=O)O)C(=O)NC(C)C(=O)NC(C(=O)O)CCCC(NC(=O)C(CCC(=O)O)NC(=O)C(C)NC(=O)C(C)OC5C4NC(C)=O)C(=O)NC(C)C(=O)NC(C(=O)O)CCCC(C(=O)NC(C)C(=O)NC(C)C(=O)O)NC(=O)C(CCC(=O)O)NC(=O)C(C)NC(=O)C(C)OC12)C7NC(C)=O)C(O)C6NC(C)=O)C(O)C3NC(C)=O
- H2O (WATER; mnx:WATER), H2O, charge 0, SMILES [H]O[H]
EC numbers: 3.4.16.4 (serine-type D-Ala-D-Ala carboxypeptidase)

The same reaction in each source database:
- BiGG MDDCP2ex (Murein D,D-carboxypeptidase (murein5px4px4p) (periplasm)): D-Alanine + Three disacharide linked murein units (tetrapeptide crosslinked tetrapeptide (A2pm->D-ala) & tetrapeptide corsslinked tetrapeptide (A2pm->D-ala)) (middle of chain) = H2O H2O + Three disacharide linked murein units (pentapeptide crosslinked tetrapeptide (A2pm->D-ala) tetrapeptide corsslinked tetrapeptide (A2pm->D-ala)) (middle of chain)
- BiGG MDDCP2pp (Murein D,D-carboxypeptidase (murein5px4px4p) (periplasm)): D-Alanine + Three disacharide linked murein units (tetrapeptide crosslinked tetrapeptide (A2pm->D-ala) & tetrapeptide corsslinked tetrapeptide (A2pm->D-ala)) (middle of chain) = H2O H2O + Three disacharide linked murein units (pentapeptide crosslinked tetrapeptide (A2pm->D-ala) tetrapeptide corsslinked tetrapeptide (A2pm->D-ala)) (middle of chain)
